Organism: Bos taurus

Pathways
De Novo Triacylglycerol Biosynthesis TG(18:3(9Z,12Z,15Z)/20:0/22:5(7Z,10Z,13Z,16Z,19Z)) (SMP0075871); De Novo Triacylglycerol Biosynthesis TG(18:3(9Z,12Z,15Z)/20:0/22:6(4Z,7Z,10Z,13Z,16Z,19Z)) (SMP0075872); De Novo Triacylglycerol Biosynthesis TG(18:3(9Z,12Z,15Z)/20:0/24:0) (SMP0075873); De Novo Triacylglycerol Biosynthesis TG(18:3(9Z,12Z,15Z)/20:0/24:1(15Z)) (SMP0075874); De Novo Triacylglycerol Biosynthesis TG(18:3(9Z,12Z,15Z)/20:1(11Z)/20:1(11Z)) (SMP0075875); De Novo Triacylglycerol Biosynthesis TG(18:3(9Z,12Z,15Z)/20:1(11Z)/20:2(11Z,14Z)) (SMP0075876); De Novo Triacylglycerol Biosynthesis TG(18:3(9Z,12Z,15Z)/20:1(11Z)/20:3(5Z,8Z,11Z)) (SMP0075877); De Novo Triacylglycerol Biosynthesis TG(18:3(9Z,12Z,15Z)/20:1(11Z)/20:3(8Z,11Z,14Z)) (SMP0075878); De Novo Triacylglycerol Biosynthesis TG(18:3(9Z,12Z,15Z)/20:1(11Z)/20:4(5Z,8Z,11Z,14Z)) (SMP0075879); De Novo Triacylglycerol Biosynthesis TG(18:3(9Z,12Z,15Z)/20:1(11Z)/20:4(8Z,11Z,14Z,17Z)) (SMP0075880); De Novo Triacylglycerol Biosynthesis TG(18:3(9Z,12Z,15Z)/20:1(11Z)/20:5(5Z,8Z,11Z,14Z,17Z)) (SMP0075881); De Novo Triacylglycerol Biosynthesis TG(18:3(9Z,12Z,15Z)/20:1(11Z)/22:0) (SMP0075882); De Novo Triacylglycerol Biosynthesis TG(18:3(9Z,12Z,15Z)/20:1(11Z)/22:1(13Z)) (SMP0075883); De Novo Triacylglycerol Biosynthesis TG(18:3(9Z,12Z,15Z)/20:1(11Z)/22:2(13Z,16Z)) (SMP0075884); De Novo Triacylglycerol Biosynthesis TG(18:3(9Z,12Z,15Z)/20:1(11Z)/22:4(7Z,10Z,13Z,16Z)) (SMP0075885); De Novo Triacylglycerol Biosynthesis TG(18:3(9Z,12Z,15Z)/20:1(11Z)/22:5(4Z,7Z,10Z,13Z,16Z)) (SMP0075886); De Novo Triacylglycerol Biosynthesis TG(18:3(9Z,12Z,15Z)/20:1(11Z)/22:5(7Z,10Z,13Z,16Z,19Z)) (SMP0075887); De Novo Triacylglycerol Biosynthesis TG(18:3(9Z,12Z,15Z)/20:1(11Z)/22:6(4Z,7Z,10Z,13Z,16Z,19Z)) (SMP0075888); De Novo Triacylglycerol Biosynthesis TG(18:3(9Z,12Z,15Z)/20:1(11Z)/24:0) (SMP0075889); De Novo Triacylglycerol Biosynthesis TG(18:3(9Z,12Z,15Z)/20:1(11Z)/24:1(15Z)) (SMP0075890); De Novo Triacylglycerol Biosynthesis TG(18:3(9Z,12Z,15Z)/20:2(11Z,14Z)/20:2(11Z,14Z)) (SMP0075891); De Novo Triacylglycerol Biosynthesis TG(18:3(9Z,12Z,15Z)/20:2(11Z,14Z)/20:3(5Z,8Z,11Z)) (SMP0075892); De Novo Triacylglycerol Biosynthesis TG(18:3(9Z,12Z,15Z)/20:2(11Z,14Z)/20:3(8Z,11Z,14Z)) (SMP0075893); De Novo Triacylglycerol Biosynthesis TG(18:3(9Z,12Z,15Z)/20:2(11Z,14Z)/20:4(5Z,8Z,11Z,14Z)) (SMP0075894); De Novo Triacylglycerol Biosynthesis TG(18:3(9Z,12Z,15Z)/20:2(11Z,14Z)/20:4(8Z,11Z,14Z,17Z)) (SMP0075895); De Novo Triacylglycerol Biosynthesis TG(18:3(9Z,12Z,15Z)/20:2(11Z,14Z)/20:5(5Z,8Z,11Z,14Z,17Z)) (SMP0075896); De Novo Triacylglycerol Biosynthesis TG(18:3(9Z,12Z,15Z)/20:2(11Z,14Z)/22:0) (SMP0075897); De Novo Triacylglycerol Biosynthesis TG(18:3(9Z,12Z,15Z)/20:2(11Z,14Z)/22:1(13Z)) (SMP0075898); De Novo Triacylglycerol Biosynthesis TG(18:3(9Z,12Z,15Z)/20:2(11Z,14Z)/22:2(13Z,16Z)) (SMP0075899); De Novo Triacylglycerol Biosynthesis TG(18:3(9Z,12Z,15Z)/20:2(11Z,14Z)/22:4(7Z,10Z,13Z,16Z)) (SMP0075900); De Novo Triacylglycerol Biosynthesis TG(18:3(9Z,12Z,15Z)/20:2(11Z,14Z)/22:5(4Z,7Z,10Z,13Z,16Z)) (SMP0075901); De Novo Triacylglycerol Biosynthesis TG(18:3(9Z,12Z,15Z)/20:2(11Z,14Z)/22:5(7Z,10Z,13Z,16Z,19Z)) (SMP0075902); De Novo Triacylglycerol Biosynthesis TG(18:3(9Z,12Z,15Z)/20:2(11Z,14Z)/22:6(4Z,7Z,10Z,13Z,16Z,19Z)) (SMP0075903); De Novo Triacylglycerol Biosynthesis TG(18:3(9Z,12Z,15Z)/20:2(11Z,14Z)/24:0) (SMP0075904); De Novo Triacylglycerol Biosynthesis TG(18:3(9Z,12Z,15Z)/20:2(11Z,14Z)/24:1(15Z)) (SMP0075905); De Novo Triacylglycerol Biosynthesis TG(18:3(9Z,12Z,15Z)/20:3(5Z,8Z,11Z)/20:3(5Z,8Z,11Z)) (SMP0075906); De Novo Triacylglycerol Biosynthesis TG(18:3(9Z,12Z,15Z)/20:3(5Z,8Z,11Z)/20:3(8Z,11Z,14Z)) (SMP0075907); De Novo Triacylglycerol Biosynthesis TG(18:3(9Z,12Z,15Z)/20:3(5Z,8Z,11Z)/20:4(5Z,8Z,11Z,14Z)) (SMP0075908); De Novo Triacylglycerol Biosynthesis TG(18:3(9Z,12Z,15Z)/20:3(5Z,8Z,11Z)/20:4(8Z,11Z,14Z,17Z)) (SMP0075909); De Novo Triacylglycerol Biosynthesis TG(18:3(9Z,12Z,15Z)/20:3(5Z,8Z,11Z)/20:5(5Z,8Z,11Z,14Z,17Z)) (SMP0075910); De Novo Triacylglycerol Biosynthesis TG(18:3(9Z,12Z,15Z)/20:3(5Z,8Z,11Z)/22:0) (SMP0075911); De Novo Triacylglycerol Biosynthesis TG(18:3(9Z,12Z,15Z)/20:3(5Z,8Z,11Z)/22:1(13Z)) (SMP0075912); De Novo Triacylglycerol Biosynthesis TG(18:3(9Z,12Z,15Z)/20:3(5Z,8Z,11Z)/22:2(13Z,16Z)) (SMP0075913); De Novo Triacylglycerol Biosynthesis TG(18:3(9Z,12Z,15Z)/20:3(5Z,8Z,11Z)/22:4(7Z,10Z,13Z,16Z)) (SMP0075914); De Novo Triacylglycerol Biosynthesis TG(18:3(9Z,12Z,15Z)/20:3(5Z,8Z,11Z)/22:5(4Z,7Z,10Z,13Z,16Z)) (SMP0075915); De Novo Triacylglycerol Biosynthesis TG(18:3(9Z,12Z,15Z)/20:3(5Z,8Z,11Z)/22:5(7Z,10Z,13Z,16Z,19Z)) (SMP0075916); De Novo Triacylglycerol Biosynthesis TG(18:3(9Z,12Z,15Z)/20:3(5Z,8Z,11Z)/22:6(4Z,7Z,10Z,13Z,16Z,19Z)) (SMP0075917); De Novo Triacylglycerol Biosynthesis TG(18:3(9Z,12Z,15Z)/20:3(5Z,8Z,11Z)/24:0) (SMP0075918); De Novo Triacylglycerol Biosynthesis TG(18:3(9Z,12Z,15Z)/20:3(5Z,8Z,11Z)/24:1(15Z)) (SMP0075919); De Novo Triacylglycerol Biosynthesis TG(18:3(9Z,12Z,15Z)/20:3(8Z,11Z,14Z)/20:3(8Z,11Z,14Z)) (SMP0075920); De Novo Triacylglycerol Biosynthesis TG(18:3(9Z,12Z,15Z)/20:3(8Z,11Z,14Z)/20:4(5Z,8Z,11Z,14Z)) (SMP0075921); De Novo Triacylglycerol Biosynthesis TG(18:3(9Z,12Z,15Z)/20:3(8Z,11Z,14Z)/20:4(8Z,11Z,14Z,17Z)) (SMP0075922); De Novo Triacylglycerol Biosynthesis TG(18:3(9Z,12Z,15Z)/20:3(8Z,11Z,14Z)/20:5(5Z,8Z,11Z,14Z,17Z)) (SMP0075923); De Novo Triacylglycerol Biosynthesis TG(18:3(9Z,12Z,15Z)/20:3(8Z,11Z,14Z)/22:0) (SMP0075924); De Novo Triacylglycerol Biosynthesis TG(18:3(9Z,12Z,15Z)/20:3(8Z,11Z,14Z)/22:1(13Z)) (SMP0075925); De Novo Triacylglycerol Biosynthesis TG(18:3(9Z,12Z,15Z)/20:3(8Z,11Z,14Z)/22:2(13Z,16Z)) (SMP0075926); De Novo Triacylglycerol Biosynthesis TG(18:3(9Z,12Z,15Z)/20:3(8Z,11Z,14Z)/22:4(7Z,10Z,13Z,16Z)) (SMP0075927); De Novo Triacylglycerol Biosynthesis TG(18:3(9Z,12Z,15Z)/20:3(8Z,11Z,14Z)/22:5(4Z,7Z,10Z,13Z,16Z)) (SMP0075928); De Novo Triacylglycerol Biosynthesis TG(18:3(9Z,12Z,15Z)/20:3(8Z,11Z,14Z)/22:5(7Z,10Z,13Z,16Z,19Z)) (SMP0075929); De Novo Triacylglycerol Biosynthesis TG(18:3(9Z,12Z,15Z)/20:3(8Z,11Z,14Z)/22:6(4Z,7Z,10Z,13Z,16Z,19Z)) (SMP0075930); De Novo Triacylglycerol Biosynthesis TG(18:3(9Z,12Z,15Z)/20:3(8Z,11Z,14Z)/24:0) (SMP0075931); De Novo Triacylglycerol Biosynthesis TG(18:3(9Z,12Z,15Z)/20:3(8Z,11Z,14Z)/24:1(15Z)) (SMP0075932); De Novo Triacylglycerol Biosynthesis TG(18:3(9Z,12Z,15Z)/20:4(5Z,8Z,11Z,14Z)/20:4(5Z,8Z,11Z,14Z)) (SMP0075933); De Novo Triacylglycerol Biosynthesis TG(18:3(9Z,12Z,15Z)/20:4(5Z,8Z,11Z,14Z)/20:4(8Z,11Z,14Z,17Z)) (SMP0075934); De Novo Triacylglycerol Biosynthesis TG(18:3(9Z,12Z,15Z)/20:4(5Z,8Z,11Z,14Z)/20:5(5Z,8Z,11Z,14Z,17Z)) (SMP0075935); De Novo Triacylglycerol Biosynthesis TG(18:3(9Z,12Z,15Z)/20:4(5Z,8Z,11Z,14Z)/22:0) (SMP0075936); De Novo Triacylglycerol Biosynthesis TG(18:3(9Z,12Z,15Z)/20:4(5Z,8Z,11Z,14Z)/22:1(13Z)) (SMP0075937); De Novo Triacylglycerol Biosynthesis TG(18:3(9Z,12Z,15Z)/20:4(5Z,8Z,11Z,14Z)/22:2(13Z,16Z)) (SMP0075938); De Novo Triacylglycerol Biosynthesis TG(18:3(9Z,12Z,15Z)/20:4(5Z,8Z,11Z,14Z)/22:4(7Z,10Z,13Z,16Z)) (SMP0075939); De Novo Triacylglycerol Biosynthesis TG(18:3(9Z,12Z,15Z)/20:4(5Z,8Z,11Z,14Z)/22:5(4Z,7Z,10Z,13Z,16Z)) (SMP0075940); De Novo Triacylglycerol Biosynthesis TG(18:3(9Z,12Z,15Z)/20:4(5Z,8Z,11Z,14Z)/22:5(7Z,10Z,13Z,16Z,19Z)) (SMP0075941); De Novo Triacylglycerol Biosynthesis TG(18:3(9Z,12Z,15Z)/20:4(5Z,8Z,11Z,14Z)/22:6(4Z,7Z,10Z,13Z,16Z,19Z)) (SMP0075942); De Novo Triacylglycerol Biosynthesis TG(18:3(9Z,12Z,15Z)/20:4(5Z,8Z,11Z,14Z)/24:0) (SMP0075943); De Novo Triacylglycerol Biosynthesis TG(18:3(9Z,12Z,15Z)/20:4(5Z,8Z,11Z,14Z)/24:1(15Z)) (SMP0075944); De Novo Triacylglycerol Biosynthesis TG(18:3(9Z,12Z,15Z)/20:4(8Z,11Z,14Z,17Z)/20:4(8Z,11Z,14Z,17Z)) (SMP0075945); De Novo Triacylglycerol Biosynthesis TG(18:3(9Z,12Z,15Z)/20:4(8Z,11Z,14Z,17Z)/20:5(5Z,8Z,11Z,14Z,17Z)) (SMP0075946); De Novo Triacylglycerol Biosynthesis TG(18:3(9Z,12Z,15Z)/20:4(8Z,11Z,14Z,17Z)/22:0) (SMP0075947); De Novo Triacylglycerol Biosynthesis TG(18:3(9Z,12Z,15Z)/20:4(8Z,11Z,14Z,17Z)/22:1(13Z)) (SMP0075948); De Novo Triacylglycerol Biosynthesis TG(18:3(9Z,12Z,15Z)/20:4(8Z,11Z,14Z,17Z)/22:2(13Z,16Z)) (SMP0075949); De Novo Triacylglycerol Biosynthesis TG(18:3(9Z,12Z,15Z)/20:4(8Z,11Z,14Z,17Z)/22:4(7Z,10Z,13Z,16Z)) (SMP0075950); De Novo Triacylglycerol Biosynthesis TG(18:3(9Z,12Z,15Z)/20:4(8Z,11Z,14Z,17Z)/22:5(4Z,7Z,10Z,13Z,16Z)) (SMP0075951); De Novo Triacylglycerol Biosynthesis TG(18:3(9Z,12Z,15Z)/20:4(8Z,11Z,14Z,17Z)/22:5(7Z,10Z,13Z,16Z,19Z)) (SMP0075952); De Novo Triacylglycerol Biosynthesis TG(18:3(9Z,12Z,15Z)/20:4(8Z,11Z,14Z,17Z)/22:6(4Z,7Z,10Z,13Z,16Z,19Z)) (SMP0075953); De Novo Triacylglycerol Biosynthesis TG(18:3(9Z,12Z,15Z)/20:4(8Z,11Z,14Z,17Z)/24:0) (SMP0075954); De Novo Triacylglycerol Biosynthesis TG(18:3(9Z,12Z,15Z)/20:4(8Z,11Z,14Z,17Z)/24:1(15Z)) (SMP0075955); De Novo Triacylglycerol Biosynthesis TG(18:3(9Z,12Z,15Z)/20:5(5Z,8Z,11Z,14Z,17Z)/20:5(5Z,8Z,11Z,14Z,17Z)) (SMP0075956); De Novo Triacylglycerol Biosynthesis TG(18:3(9Z,12Z,15Z)/20:5(5Z,8Z,11Z,14Z,17Z)/22:0) (SMP0075957); De Novo Triacylglycerol Biosynthesis TG(18:3(9Z,12Z,15Z)/20:5(5Z,8Z,11Z,14Z,17Z)/22:1(13Z)) (SMP0075958); De Novo Triacylglycerol Biosynthesis TG(18:3(9Z,12Z,15Z)/20:5(5Z,8Z,11Z,14Z,17Z)/22:2(13Z,16Z)) (SMP0075959); De Novo Triacylglycerol Biosynthesis TG(18:3(9Z,12Z,15Z)/20:5(5Z,8Z,11Z,14Z,17Z)/22:4(7Z,10Z,13Z,16Z)) (SMP0075960); De Novo Triacylglycerol Biosynthesis TG(18:3(9Z,12Z,15Z)/20:5(5Z,8Z,11Z,14Z,17Z)/22:5(4Z,7Z,10Z,13Z,16Z)) (SMP0075961); De Novo Triacylglycerol Biosynthesis TG(18:3(9Z,12Z,15Z)/20:5(5Z,8Z,11Z,14Z,17Z)/22:5(7Z,10Z,13Z,16Z,19Z)) (SMP0075962); De Novo Triacylglycerol Biosynthesis TG(18:3(9Z,12Z,15Z)/20:5(5Z,8Z,11Z,14Z,17Z)/22:6(4Z,7Z,10Z,13Z,16Z,19Z)) (SMP0075963); De Novo Triacylglycerol Biosynthesis TG(18:3(9Z,12Z,15Z)/20:5(5Z,8Z,11Z,14Z,17Z)/24:0) (SMP0075964); De Novo Triacylglycerol Biosynthesis TG(18:3(9Z,12Z,15Z)/20:5(5Z,8Z,11Z,14Z,17Z)/24:1(15Z)) (SMP0075965); De Novo Triacylglycerol Biosynthesis TG(18:3(9Z,12Z,15Z)/22:0/22:0) (SMP0075966); De Novo Triacylglycerol Biosynthesis TG(18:3(9Z,12Z,15Z)/22:0/22:1(13Z)) (SMP0075967); De Novo Triacylglycerol Biosynthesis TG(18:3(9Z,12Z,15Z)/22:0/22:2(13Z,16Z)) (SMP0075968); De Novo Triacylglycerol Biosynthesis TG(18:3(9Z,12Z,15Z)/22:0/22:4(7Z,10Z,13Z,16Z)) (SMP0075969); De Novo Triacylglycerol Biosynthesis TG(18:3(9Z,12Z,15Z)/22:0/22:5(4Z,7Z,10Z,13Z,16Z)) (SMP0075970); De Novo Triacylglycerol Biosynthesis TG(18:3(9Z,12Z,15Z)/22:0/22:5(7Z,10Z,13Z,16Z,19Z)) (SMP0075971); De Novo Triacylglycerol Biosynthesis TG(18:3(9Z,12Z,15Z)/22:0/22:6(4Z,7Z,10Z,13Z,16Z,19Z)) (SMP0075972); De Novo Triacylglycerol Biosynthesis TG(18:3(9Z,12Z,15Z)/22:0/24:0) (SMP0075973); De Novo Triacylglycerol Biosynthesis TG(18:3(9Z,12Z,15Z)/22:0/24:1(15Z)) (SMP0075974); De Novo Triacylglycerol Biosynthesis TG(18:3(9Z,12Z,15Z)/22:1(13Z)/22:1(13Z)) (SMP0075975); De Novo Triacylglycerol Biosynthesis TG(18:3(9Z,12Z,15Z)/22:1(13Z)/22:2(13Z,16Z)) (SMP0075976); De Novo Triacylglycerol Biosynthesis TG(18:3(9Z,12Z,15Z)/22:1(13Z)/22:4(7Z,10Z,13Z,16Z)) (SMP0075977); De Novo Triacylglycerol Biosynthesis TG(18:3(9Z,12Z,15Z)/22:1(13Z)/22:5(4Z,7Z,10Z,13Z,16Z)) (SMP0075978); De Novo Triacylglycerol Biosynthesis TG(18:3(9Z,12Z,15Z)/22:1(13Z)/22:5(7Z,10Z,13Z,16Z,19Z)) (SMP0075979); De Novo Triacylglycerol Biosynthesis TG(18:3(9Z,12Z,15Z)/22:1(13Z)/22:6(4Z,7Z,10Z,13Z,16Z,19Z)) (SMP0075980); De Novo Triacylglycerol Biosynthesis TG(18:3(9Z,12Z,15Z)/22:1(13Z)/24:0) (SMP0075981); De Novo Triacylglycerol Biosynthesis TG(18:3(9Z,12Z,15Z)/22:1(13Z)/24:1(15Z)) (SMP0075982); De Novo Triacylglycerol Biosynthesis TG(18:3(9Z,12Z,15Z)/22:2(13Z,16Z)/22:2(13Z,16Z)) (SMP0075983); De Novo Triacylglycerol Biosynthesis TG(18:3(9Z,12Z,15Z)/22:2(13Z,16Z)/22:4(7Z,10Z,13Z,16Z)) (SMP0075984); De Novo Triacylglycerol Biosynthesis TG(18:3(9Z,12Z,15Z)/22:2(13Z,16Z)/22:5(4Z,7Z,10Z,13Z,16Z)) (SMP0075985); De Novo Triacylglycerol Biosynthesis TG(18:3(9Z,12Z,15Z)/22:2(13Z,16Z)/22:5(7Z,10Z,13Z,16Z,19Z)) (SMP0075986); De Novo Triacylglycerol Biosynthesis TG(18:3(9Z,12Z,15Z)/22:2(13Z,16Z)/22:6(4Z,7Z,10Z,13Z,16Z,19Z)) (SMP0075987); De Novo Triacylglycerol Biosynthesis TG(18:3(9Z,12Z,15Z)/22:2(13Z,16Z)/24:0) (SMP0075988); De Novo Triacylglycerol Biosynthesis TG(18:3(9Z,12Z,15Z)/22:2(13Z,16Z)/24:1(15Z)) (SMP0075989); De Novo Triacylglycerol Biosynthesis TG(18:3(9Z,12Z,15Z)/22:4(7Z,10Z,13Z,16Z)/22:4(7Z,10Z,13Z,16Z)) (SMP0075990); De Novo Triacylglycerol Biosynthesis TG(18:3(9Z,12Z,15Z)/22:4(7Z,10Z,13Z,16Z)/22:5(4Z,7Z,10Z,13Z,16Z)) (SMP0075991); De Novo Triacylglycerol Biosynthesis TG(18:3(9Z,12Z,15Z)/22:4(7Z,10Z,13Z,16Z)/22:5(7Z,10Z,13Z,16Z,19Z)) (SMP0075992); De Novo Triacylglycerol Biosynthesis TG(18:3(9Z,12Z,15Z)/22:4(7Z,10Z,13Z,16Z)/22:6(4Z,7Z,10Z,13Z,16Z,19Z)) (SMP0075993); De Novo Triacylglycerol Biosynthesis TG(18:3(9Z,12Z,15Z)/22:4(7Z,10Z,13Z,16Z)/24:0) (SMP0075994); De Novo Triacylglycerol Biosynthesis TG(18:3(9Z,12Z,15Z)/22:4(7Z,10Z,13Z,16Z)/24:1(15Z)) (SMP0075995); De Novo Triacylglycerol Biosynthesis TG(18:3(9Z,12Z,15Z)/22:5(4Z,7Z,10Z,13Z,16Z)/22:5(4Z,7Z,10Z,13Z,16Z)) (SMP0075996); De Novo Triacylglycerol Biosynthesis TG(18:3(9Z,12Z,15Z)/22:5(4Z,7Z,10Z,13Z,16Z)/22:5(7Z,10Z,13Z,16Z,19Z)) (SMP0075997); De Novo Triacylglycerol Biosynthesis TG(18:3(9Z,12Z,15Z)/22:5(4Z,7Z,10Z,13Z,16Z)/22:6(4Z,7Z,10Z,13Z,16Z,19Z)) (SMP0075998); De Novo Triacylglycerol Biosynthesis TG(18:3(9Z,12Z,15Z)/22:5(4Z,7Z,10Z,13Z,16Z)/24:0) (SMP0075999); De Novo Triacylglycerol Biosynthesis TG(18:3(9Z,12Z,15Z)/22:5(4Z,7Z,10Z,13Z,16Z)/24:1(15Z)) (SMP0076000); De Novo Triacylglycerol Biosynthesis TG(18:3(9Z,12Z,15Z)/22:5(7Z,10Z,13Z,16Z,19Z)/22:5(7Z,10Z,13Z,16Z,19Z)) (SMP0076001); De Novo Triacylglycerol Biosynthesis TG(18:3(9Z,12Z,15Z)/22:5(7Z,10Z,13Z,16Z,19Z)/22:6(4Z,7Z,10Z,13Z,16Z,19Z)) (SMP0076002); De Novo Triacylglycerol Biosynthesis TG(18:3(9Z,12Z,15Z)/22:5(7Z,10Z,13Z,16Z,19Z)/24:0) (SMP0076003); De Novo Triacylglycerol Biosynthesis TG(18:3(9Z,12Z,15Z)/22:5(7Z,10Z,13Z,16Z,19Z)/24:1(15Z)) (SMP0076004); De Novo Triacylglycerol Biosynthesis TG(18:3(9Z,12Z,15Z)/22:6(4Z,7Z,10Z,13Z,16Z,19Z)/22:6(4Z,7Z,10Z,13Z,16Z,19Z)) (SMP0076005); De Novo Triacylglycerol Biosynthesis TG(18:3(9Z,12Z,15Z)/22:6(4Z,7Z,10Z,13Z,16Z,19Z)/24:0) (SMP0076006); De Novo Triacylglycerol Biosynthesis TG(18:3(9Z,12Z,15Z)/22:6(4Z,7Z,10Z,13Z,16Z,19Z)/24:1(15Z)) (SMP0076007); De Novo Triacylglycerol Biosynthesis TG(18:3(9Z,12Z,15Z)/24:0/24:0) (SMP0076008); De Novo Triacylglycerol Biosynthesis TG(18:3(9Z,12Z,15Z)/24:0/24:1(15Z)) (SMP0076009); De Novo Triacylglycerol Biosynthesis TG(18:3(9Z,12Z,15Z)/24:1(15Z)/24:1(15Z)) (SMP0076010); De Novo Triacylglycerol Biosynthesis TG(18:4(6Z,9Z,12Z,15Z)/18:4(6Z,9Z,12Z,15Z)/18:4(6Z,9Z,12Z,15Z)) (SMP0076011); De Novo Triacylglycerol Biosynthesis TG(18:4(6Z,9Z,12Z,15Z)/18:4(6Z,9Z,12Z,15Z)/20:0) (SMP0076012); De Novo Triacylglycerol Biosynthesis TG(18:4(6Z,9Z,12Z,15Z)/18:4(6Z,9Z,12Z,15Z)/20:1(11Z)) (SMP0076013); De Novo Triacylglycerol Biosynthesis TG(18:4(6Z,9Z,12Z,15Z)/18:4(6Z,9Z,12Z,15Z)/20:2(11Z,14Z)) (SMP0076014); De Novo Triacylglycerol Biosynthesis TG(18:4(6Z,9Z,12Z,15Z)/18:4(6Z,9Z,12Z,15Z)/20:3(5Z,8Z,11Z)) (SMP0076015); De Novo Triacylglycerol Biosynthesis TG(18:4(6Z,9Z,12Z,15Z)/18:4(6Z,9Z,12Z,15Z)/20:3(8Z,11Z,14Z)) (SMP0076016); De Novo Triacylglycerol Biosynthesis TG(18:4(6Z,9Z,12Z,15Z)/18:4(6Z,9Z,12Z,15Z)/20:4(5Z,8Z,11Z,14Z)) (SMP0076017); De Novo Triacylglycerol Biosynthesis TG(18:4(6Z,9Z,12Z,15Z)/18:4(6Z,9Z,12Z,15Z)/20:4(8Z,11Z,14Z,17Z)) (SMP0076018); De Novo Triacylglycerol Biosynthesis TG(18:4(6Z,9Z,12Z,15Z)/18:4(6Z,9Z,12Z,15Z)/20:5(5Z,8Z,11Z,14Z,17Z)) (SMP0076019); De Novo Triacylglycerol Biosynthesis TG(18:4(6Z,9Z,12Z,15Z)/18:4(6Z,9Z,12Z,15Z)/22:0) (SMP0076020); De Novo Triacylglycerol Biosynthesis TG(18:4(6Z,9Z,12Z,15Z)/18:4(6Z,9Z,12Z,15Z)/22:1(13Z)) (SMP0076021); De Novo Triacylglycerol Biosynthesis TG(18:4(6Z,9Z,12Z,15Z)/18:4(6Z,9Z,12Z,15Z)/22:2(13Z,16Z)) (SMP0076022); De Novo Triacylglycerol Biosynthesis TG(18:4(6Z,9Z,12Z,15Z)/18:4(6Z,9Z,12Z,15Z)/22:4(7Z,10Z,13Z,16Z)) (SMP0076023); De Novo Triacylglycerol Biosynthesis TG(18:4(6Z,9Z,12Z,15Z)/18:4(6Z,9Z,12Z,15Z)/22:5(4Z,7Z,10Z,13Z,16Z)) (SMP0076024); De Novo Triacylglycerol Biosynthesis TG(18:4(6Z,9Z,12Z,15Z)/18:4(6Z,9Z,12Z,15Z)/22:5(7Z,10Z,13Z,16Z,19Z)) (SMP0076025); De Novo Triacylglycerol Biosynthesis TG(18:4(6Z,9Z,12Z,15Z)/18:4(6Z,9Z,12Z,15Z)/22:6(4Z,7Z,10Z,13Z,16Z,19Z)) (SMP0076026); De Novo Triacylglycerol Biosynthesis TG(18:4(6Z,9Z,12Z,15Z)/18:4(6Z,9Z,12Z,15Z)/24:0) (SMP0076027); De Novo Triacylglycerol Biosynthesis TG(18:4(6Z,9Z,12Z,15Z)/18:4(6Z,9Z,12Z,15Z)/24:1(15Z)) (SMP0076028); De Novo Triacylglycerol Biosynthesis TG(18:4(6Z,9Z,12Z,15Z)/20:0/20:0) (SMP0076029); De Novo Triacylglycerol Biosynthesis TG(18:4(6Z,9Z,12Z,15Z)/20:0/20:1(11Z)) (SMP0076030); De Novo Triacylglycerol Biosynthesis TG(18:4(6Z,9Z,12Z,15Z)/20:0/20:2(11Z,14Z)) (SMP0076031); De Novo Triacylglycerol Biosynthesis TG(18:4(6Z,9Z,12Z,15Z)/20:0/20:3(5Z,8Z,11Z)) (SMP0076032); De Novo Triacylglycerol Biosynthesis TG(18:4(6Z,9Z,12Z,15Z)/20:0/20:3(8Z,11Z,14Z)) (SMP0076033); De Novo Triacylglycerol Biosynthesis TG(18:4(6Z,9Z,12Z,15Z)/20:0/20:4(5Z,8Z,11Z,14Z)) (SMP0076034); De Novo Triacylglycerol Biosynthesis TG(18:4(6Z,9Z,12Z,15Z)/20:0/20:4(8Z,11Z,14Z,17Z)) (SMP0076035); De Novo Triacylglycerol Biosynthesis TG(18:4(6Z,9Z,12Z,15Z)/20:0/20:5(5Z,8Z,11Z,14Z,17Z)) (SMP0076036); De Novo Triacylglycerol Biosynthesis TG(18:4(6Z,9Z,12Z,15Z)/20:0/22:0) (SMP0076037); De Novo Triacylglycerol Biosynthesis TG(18:4(6Z,9Z,12Z,15Z)/20:0/22:1(13Z)) (SMP0076038); De Novo Triacylglycerol Biosynthesis TG(18:4(6Z,9Z,12Z,15Z)/20:0/22:2(13Z,16Z)) (SMP0076039); De Novo Triacylglycerol Biosynthesis TG(18:4(6Z,9Z,12Z,15Z)/20:0/22:4(7Z,10Z,13Z,16Z)) (SMP0076040); De Novo Triacylglycerol Biosynthesis TG(18:4(6Z,9Z,12Z,15Z)/20:0/22:5(4Z,7Z,10Z,13Z,16Z)) (SMP0076041); De Novo Triacylglycerol Biosynthesis TG(18:4(6Z,9Z,12Z,15Z)/20:0/22:5(7Z,10Z,13Z,16Z,19Z)) (SMP0076042); De Novo Triacylglycerol Biosynthesis TG(18:4(6Z,9Z,12Z,15Z)/20:0/22:6(4Z,7Z,10Z,13Z,16Z,19Z)) (SMP0076043); De Novo Triacylglycerol Biosynthesis TG(18:4(6Z,9Z,12Z,15Z)/20:0/24:0) (SMP0076044); De Novo Triacylglycerol Biosynthesis TG(18:4(6Z,9Z,12Z,15Z)/20:0/24:1(15Z)) (SMP0076045); De Novo Triacylglycerol Biosynthesis TG(18:4(6Z,9Z,12Z,15Z)/20:1(11Z)/20:1(11Z)) (SMP0076046); De Novo Triacylglycerol Biosynthesis TG(18:4(6Z,9Z,12Z,15Z)/20:1(11Z)/20:2(11Z,14Z)) (SMP0076047); De Novo Triacylglycerol Biosynthesis TG(18:4(6Z,9Z,12Z,15Z)/20:1(11Z)/20:3(5Z,8Z,11Z)) (SMP0076048); De Novo Triacylglycerol Biosynthesis TG(18:4(6Z,9Z,12Z,15Z)/20:1(11Z)/20:3(8Z,11Z,14Z)) (SMP0076049); De Novo Triacylglycerol Biosynthesis TG(18:4(6Z,9Z,12Z,15Z)/20:1(11Z)/20:4(5Z,8Z,11Z,14Z)) (SMP0076050); De Novo Triacylglycerol Biosynthesis TG(18:4(6Z,9Z,12Z,15Z)/20:1(11Z)/20:4(8Z,11Z,14Z,17Z)) (SMP0076051); De Novo Triacylglycerol Biosynthesis TG(18:4(6Z,9Z,12Z,15Z)/20:1(11Z)/20:5(5Z,8Z,11Z,14Z,17Z)) (SMP0076052); De Novo Triacylglycerol Biosynthesis TG(18:4(6Z,9Z,12Z,15Z)/20:1(11Z)/22:0) (SMP0076053); De Novo Triacylglycerol Biosynthesis TG(18:4(6Z,9Z,12Z,15Z)/20:1(11Z)/22:1(13Z)) (SMP0076054); De Novo Triacylglycerol Biosynthesis TG(18:4(6Z,9Z,12Z,15Z)/20:1(11Z)/22:2(13Z,16Z)) (SMP0076055); De Novo Triacylglycerol Biosynthesis TG(18:4(6Z,9Z,12Z,15Z)/20:1(11Z)/22:4(7Z,10Z,13Z,16Z)) (SMP0076056); De Novo Triacylglycerol Biosynthesis TG(18:4(6Z,9Z,12Z,15Z)/20:1(11Z)/22:5(4Z,7Z,10Z,13Z,16Z)) (SMP0076057); De Novo Triacylglycerol Biosynthesis TG(18:4(6Z,9Z,12Z,15Z)/20:1(11Z)/22:5(7Z,10Z,13Z,16Z,19Z)) (SMP0076058); De Novo Triacylglycerol Biosynthesis TG(18:4(6Z,9Z,12Z,15Z)/20:1(11Z)/22:6(4Z,7Z,10Z,13Z,16Z,19Z)) (SMP0076059); De Novo Triacylglycerol Biosynthesis TG(18:4(6Z,9Z,12Z,15Z)/20:1(11Z)/24:0) (SMP0076060); De Novo Triacylglycerol Biosynthesis TG(18:4(6Z,9Z,12Z,15Z)/20:1(11Z)/24:1(15Z)) (SMP0076061); De Novo Triacylglycerol Biosynthesis TG(18:4(6Z,9Z,12Z,15Z)/20:2(11Z,14Z)/20:2(11Z,14Z)) (SMP0076062); De Novo Triacylglycerol Biosynthesis TG(18:4(6Z,9Z,12Z,15Z)/20:2(11Z,14Z)/20:3(5Z,8Z,11Z)) (SMP0076063); De Novo Triacylglycerol Biosynthesis TG(18:4(6Z,9Z,12Z,15Z)/20:2(11Z,14Z)/20:3(8Z,11Z,14Z)) (SMP0076064); De Novo Triacylglycerol Biosynthesis TG(18:4(6Z,9Z,12Z,15Z)/20:2(11Z,14Z)/20:4(5Z,8Z,11Z,14Z)) (SMP0076065); De Novo Triacylglycerol Biosynthesis TG(18:4(6Z,9Z,12Z,15Z)/20:2(11Z,14Z)/20:4(8Z,11Z,14Z,17Z)) (SMP0076066); De Novo Triacylglycerol Biosynthesis TG(18:4(6Z,9Z,12Z,15Z)/20:2(11Z,14Z)/20:5(5Z,8Z,11Z,14Z,17Z)) (SMP0076067); De Novo Triacylglycerol Biosynthesis TG(18:4(6Z,9Z,12Z,15Z)/20:2(11Z,14Z)/22:0) (SMP0076068); De Novo Triacylglycerol Biosynthesis TG(18:4(6Z,9Z,12Z,15Z)/20:2(11Z,14Z)/22:1(13Z)) (SMP0076069); De Novo Triacylglycerol Biosynthesis TG(18:4(6Z,9Z,12Z,15Z)/20:2(11Z,14Z)/22:2(13Z,16Z)) (SMP0076070)

Protein: Dihydroxyacetone phosphate acyltransferase (gene GNPAT, UniProt A4IF87, BMDBP00212) (part 31 of 47)